5,6,7,8-tetrahydromethanopterin biosynthesis in Halobacterium salinarum (strain ATCC 29341 / DSM 671 / R1)

Class: Cofactor biosynthesis

Member: GTP cyclohydrolase MptA, gene mptA (OE_3673F), UniProt B0R6L9, EC 3.5.4.39
  GTP + H2O = 7,8-dihydroneopterin 2',3'-cyclic phosphate + formate + diphosphate + H(+) [RHEA:25860]
  Cofactors: Fe(2+)
  Evidence for the pathway: by sequence model
